# BROX
Organism: Homo sapiens
Identifier: Q5VW32
Protein name: BRO1 domain-containing protein BROX

Regulation collected from pathway and interaction resources:
1. AR (Androgen receptor) regulates transcription of BROX [HTRIdb; PMID 20610535]
2. FOXP3 (Forkhead box protein P3) regulates transcription of BROX [HTRIdb; PMID 20554955]
3. Binding partners, no direction known: CHMP4B [DIP, HINT, IntAct; PMID 22484091]; CHMP5 [DIP, HINT, IntAct; PMID 22484091]

Intercellular roles and location: intracellular